Pathway figure: A proposed metabolic pathway responsible for thiocyanate (SCN−) degradation by Thiohalobacter sp
Paper: Thiocyanate Degradation by a Highly Enriched Culture of the Neutrophilic Halophile Thiohalobacter sp. Strain FOKN1 from Activated Sludge and Genomic Insights into Thiocyanate Metabolism. Mamoru Oshiki, et al. Microbes Environ. 2019 Dec;34(4):402-412. PMC6934394, Fig. 5

Caption: A proposed metabolic pathway responsible for thiocyanate (SCN−) degradation by Thiohalobacter sp. strain FOKN1. TcDH; thiocyanate dehydrogenase, CNase; cyanate lyase, DsrAB; dissimilatory sulfite reductase, Apa; adenosine-5′-phosphosulfate (APS) reductase, Sat; sulfate adenylyltransferase, Sox; sulfur-oxidizing protein, Fcc; flavocytochrome c sulfide dehydrogenase, Sqr; sulfide:quinone reductase, and Soe; sulfite oxidoreductase. Locus tag numbers are shown in parentheses. The abundance of proteins detected in the proteome is presented as the protein content index. n.f; not found in the proteome.
